Relations of Homo sapiens SCARB2 in Comparative Toxicogenomics Database, through Pathway Commons
This database curates links between chemicals and genes. Its gene-to-gene pairs are inferred by rule, often only because both genes are linked to the same chemical, so the cited papers may not show a direct effect.

SCARB2 has its expression controlled by ESR1 [PMID 17673517]; FGF2 [PMID 37664457].
SCARB2 has its state changed by ABCC1 [PMID 12018890, 23052202, 26598702]; AQP9 [PMID 15336539, 16968895, 19100828, 23563754, 25953102, 26598702]; CSF3 [PMID 22940758, 26598702]; SLC2A1 [PMID 17064664, 26598702].
SCARB2 is affected by 17alpha-ethynylestradiol; 2,2',4,4'-Tetrabromodiphenyl ether [PMID 23146750, 25614096, 31675489]; 2,4,6-tribromophenol [PMID 31675489]; 2,4-dibromophenyl 2,4,6-tribromophenyl ether [PMID 31675489]; 3,3',5,5'-tetrabromobisphenol A [PMID 31675489]; 5-aza-2'-deoxycytidine [PMID 23300844]; Arsenic Trioxide [PMID 26598702]; Bisphenol B [PMID 34186270]; CGP 52608 [PMID 28238834]; Enterolactone [PMID 19167446]; LY294002 [PMID 12710931]; N(alpha)-methyl-L-tryptophan [PMID 31054353]; N-methyl-4-phenylpyridinium; Resveratrol [PMID 23557933]; U0126 [PMID 12710931]; Yessotoxin [PMID 30679557]; acrolein [PMID 32699268]; aflatoxin B1 [PMID 27153756]; all-trans-retinoic acid [PMID 33167477]; alpha-pinene [PMID 32699268]; aristolochic acid A [PMID 33212167]; benzo[a]pyrene [PMID 27901495]; bis(2-ethylhexyl) phthalate [PMID 31163220]; bisphenol A [PMID 29458080, 30248606, 31675489, 32145629, 33670352, 37567409]; bisphenol F [PMID 34186270].
SCARB2 is affected by cadmium atom [PMID 35301059]; cisplatin [PMID 23300844, 27594783]; coumestrol [PMID 19167446]; cyclosporin A [PMID 27989131]; decabromodiphenyl ether [PMID 31675489]; ivermectin [PMID 32959892]; ketoconazole [PMID 36621641]; leflunomide [PMID 24136188, 28988120]; ozone [PMID 32699268]; paracetamol [PMID 22230336]; ribonucleotide; sarin [PMID 19522546]; sirolimus [PMID 17016853]; sunitinib [PMID 31533062]; temozolomide [PMID 31758290]; tert-butyl hydroperoxide [PMID 15336504]; urethane [PMID 28818685]; valproic acid [PMID 23179753, 27188386, 29154799]; volatile organic compound [PMID 32699268]; zoledronic acid [PMID 28871336].
SCARB2 is in a complex with RORA.